MNXR205398: reaction in the MetaNetX namespace

Reaction: (S)-carnitine (MNXM1105736) + (7Z)-octadec-7-enoyl-CoA (MNXM1554406) = Octadecenoylcarnitine(11) (MNXM1560547) + 3 H(+) (MNXM1) + CoA (MNXM727276)
Mass and charge balanced.
Compounds:
- (S)-carnitine (MNXM1105736; chebi:11060), C7H15NO3, charge 0, SMILES C[N+](C)(C)C[C@@H](O)CC(=O)[O-]
- (7Z)-octadec-7-enoyl-CoA (MNXM1554406; hmdb:HMDB0301311), C39H68N7O17P3S, charge 0, SMILES CCCCCCCCCCC=CCCCCCC(=O)SCCNC(=O)CCNC(=O)C(O)C(C)(C)COP(=O)(O)OP(=O)(O)OCC1OC(N2C=NC3=C(N)N=CN=C32)C(O)C1OP(=O)(O)O
- Octadecenoylcarnitine(11) (MNXM1560547; vmhM:M02638), C25H48NO4, charge 1, SMILES CCCCCCC=CCCCCCCCCCC(=O)OC(CC(=O)O)C[N+](C)(C)C
- H(+) (MNXM1; mnx:PROTON), H, charge 1, SMILES [H+]
- CoA (MNXM727276; chebi:57287), C21H32N7O16P3S, charge -4, SMILES CC(C)(COP(=O)([O-])OP(=O)([O-])OC[C@H]1O[C@@H](N2C=NC3=C2N=CN=C3N)[C@H](O)[C@@H]1OP(=O)([O-])[O-])[C@@H](O)C(=O)NCCC(=O)NCCS

The same reaction in each source database:
- VMH HMR_2669: L-Carnitine + 7Z-Octadecenoyl Coenzyme A => Coenzyme A + Octadecenoylcarnitine(11)
- VMH HMR_2671: L-Carnitine + 7Z-Octadecenoyl Coenzyme A => Coenzyme A + Octadecenoylcarnitine(11)
- VMH HMR_2832: L-Carnitine + 7Z-Octadecenoyl Coenzyme A => Coenzyme A + Octadecenoylcarnitine(11)
